A KEGG ortholog group

Pathways
* Virion - Bacteriophages T4 and T7 (map03259)

Functional classification
* KEGG Orthology (KO) > Brite Hierarchies > Viral protein families > Viral proteins
* Viral proteins > dsDNA viruses (phages) > Escherichia phage

This ortholog is Straboviridae long-tail fiber proximal subunit.
KEGG ortholog K26775
Symbol: gp34

References
* Miller ES et al. Bacteriophage T4 genome. Microbiol Mol Biol Rev 67:86-156, table of contents (2003) doi:10.1128/mmbr.67.1.86-156.2003
* Cerritelli ME et al. Stoichiometry and domainal organization of the long tail-fiber of bacteriophage T4: a hinged viral adhesin. J Mol Biol 260:767-80 (1996) PMID:8709154
